Increase, Collagen accumulation leads to Increase, Liver fibrosis
Key event relationship 82, AOP-Wiki
Upstream event: Increase, Collagen accumulation
Downstream event: Increase, Liver fibrosis

Taxa (evidence): human (high), Rattus norvegicus (high)
Life stages: All life stages
Sex: Unspecific

Part of:
- Protein Alkylation leading to Liver Fibrosis (AOP 38)
- Endocytic lysosomal uptake leading to liver fibrosis (AOP 144)
- AhR activation leading to liver fibrosis (AOP 494)
- Increased 11β-Hydroxysteroid dehydrogenase type 1 activity leading to MASLD progression via insulin resistance-associated mitochondrial dysfunction (AOP 624)
- Increased 11β-Hydroxysteroid dehydrogenase type 1 activity leading to MASLD progression via insulin resistance-associated oxidative stress (AOP 625)
- Increased 11β-Hydroxysteroid dehydrogenase type 1 activity leading to MASLD progression via insulin resistance-associated endoplasmic reticulum stress (AOP 626)
- Increased 11β-Hydroxysteroid dehydrogenase type 1 activity leading to MASLD progression via lipogenesis-associated mitochondrial dysfunction (AOP 627)
- Increased 11β-Hydroxysteroid dehydrogenase type 1 activity leading to MASLD progression via lipogenesis-associated oxidative stress (AOP 628)
- Increased 11β-Hydroxysteroid dehydrogenase type 1 activity leading to MASLD progression via lipogenesis-associated endoplasmic reticulum stress (AOP 629)

Description:
Liver fibrosis is the excessive accumulation of extracellular matrix (ECM) proteins including collagen. Liver fibrosis results from an imbalance between the deposition and degradation of ECM and a change of ECM composition; the latter initiates several positive feedback pathways that further amplify fibrosis. With chronic injury, there is progressive substitution of the liver parenchyma by scar tissue. Deposition of collagen in the liver progressively disrupts the normal hepatic architecture so that the normal relationship between vascular inflow and outflow is destroyed and the normal collagen content around hepatic sinusoids in regenerating nodules becomes modified.Advanced liver fibrosis results in cirrhosis (Lee and Friedman, 2011; Bataller and Brenner, 2005; Pellicoro et al., 2014;Brancatelli et al., 2009; Rockey and Friedman, 2006; Poynard et al., 1997).

Biological plausibility:
By definition, liver fibrosis is the excessive accumulation of ECM proteins that are produced by HSCs. The KER between this KE and the AO is undisputed (Lee and Friedman, 2011; Bataller and Brenner, 2005;Brancatelli et al., 2009; Rockey and Friedman, 2006; Poynard et al., 1997).

Empirical evidence:
There is a smooth transition from ECM accumulation to liver fibrosis without a definite threshold and plenty in vivo evidence exists that ECM accumulation is a pre-stage of liver fibrosis (Lee and Friedman, 2011; Bataller and Brenner, 2005;Brancatelli et al., 2009; Rockey and Friedman, 2006; Poynard et al., 1997).

Uncertainties and inconsistencies:
no inconsistencies

Quantitative understanding:
no quantitative data

Taxonomic applicability:
Human: Lee and Friedman, 2011; Bataller and Brenner, 2005; Brancatelli et al., 2009; Rockey and Friedman, 2006; Poynard et al., 1997.
Rat :Liedtke et al., 2013.

References:
- Lee, U.E. and S.L. Friedman (2011), Mechanisms of Hepatic Fibrogenesis, Best Pract Res Clin Gastroenterol, vol. 25, no. 2, pp. 195-206.
- Bataller, R. and D.A. Brenner (2005), Liver Fibrosis, J.Clin. Invest, vol. 115, no. 2, pp. 209-218.
- Pellicoro, A. et al. (2014), Liver fibrosis and repair: immune regulation of wound healing in a solid organ, Nat Rev Immunol, vol. 14, no. 3, pp. 181-194.
- Brancatelli, G. et al. (2009), Focal confluent fibrosis in cirrhotic liver: natural history studied with serial CT, AJR Am J Roentgenol, vol. 192, no. 5, pp. 1341-1347.
- Rockey, D.C. and S.L. Friedman (2006), Hepatic fibrosis and cirrhosis, Zakim and Boyer's Hepatology, 5th edition, section 1, chapter 6, pp. 87-109.
- Poynard, T., P. Bedossa and P. Opolon (1997), Natural history of liver fibrosis progression in patients with chronic hepatitis C. The OBSVIRC, METAVIR, CLINIVIR, and DOSVIRC groups, Lancet, vol. 349, no. 9055, pp. 825-832.
- Liedtke, C. et al. (2013), Experimental liver fibrosis research: update on animal models, legal issues and translational aspects, Fibrogenesis Tissue Repair, vol. 6, no. 1, p. 19.